Drug: Nicotinyl alcohol (USAN)
KEGG drug D05158
Also called: Roniacol (TN)

[Properties]
- Formula: C6H7NO
- Exact mass: 109.0528
- Mol weight: 109.1259

[Efficacy]
- Vasodilator (peripheral)

[Classification]
- Anatomical Therapeutic Chemical (ATC) classification > C CARDIOVASCULAR SYSTEM > C04 PERIPHERAL VASODILATORS > C04A PERIPHERAL VASODILATORS > C04AC Nicotinic acid and derivatives > C04AC02 Nicotinyl alcohol (pyridylcarbinol)
- Anatomical Therapeutic Chemical (ATC) classification > C CARDIOVASCULAR SYSTEM > C10 LIPID MODIFYING AGENTS > C10A LIPID MODIFYING AGENTS, PLAIN > C10AD Nicotinic acid and derivatives > C10AD05 Nicotinyl alcohol (pyridylcarbinol)

[Comment]
- Nicotinic acid derivative
- ATC code: C04AC02 C10AD05

[Cross-references]
- CAS: 100-55-0
- PubChem: 47206882
- PDB-CCD: PYF[PDBj]
- LigandBox: D05158
- NIKKAJI: J4.983B
